Pathway figure: In the cytoplasm, PTEN mediates dephosphorylation of PIP3 to PIP 2 which inhibits the PI3k/Akt/mTOR signaling pathway leading to slower tumor growth
Paper: Epigenetic Regulation and Dietary Control of Triple Negative Breast Cancer. Ornella I. Selmin, et al. Front Nutr. 2020;7:159. PMC7506147, F1
Automatic matches of the figure's words to Homo sapiens gene names (unchecked): PTEN, MTOR, KRAS, ARNT, BMI1

Caption: In the cytoplasm, PTEN mediates dephosphorylation of PIP3 to PIP 2 which inhibits the PI3k/Akt/mTOR signaling pathway leading to slower tumor growth. Histone deacetylase inhibitors activate PTEN nuclear translocation, whereas DNMTs cause hypermethylation of PTEN promoter and loss of its activity, which has been described during tumor progression. Binding of p53 to the PTEN promoter induces its transcription. Additionally, BMI1 binds to the PTEN protein in the nucleus inhibiting its expression. Consequently, BMI1 reduces PTEN's ability to inhibit Akt activation in the cytoplasm. Common features observed in BLBC include mutations of the tumor suppressor Rb and the oncogene K-ras, and increased activity of Myc and HIF1α)/ARNT, leading to increased cell proliferation.
